Pathway figure: Hyperglycaemia may influence ten-eleven translocation (TET)-dependent O-GlcNAcylation of the histone methyltransferase SET1/COMPASS complex
Paper: Dysregulation of 2-oxoglutarate-dependent dioxygenases by hyperglycaemia: does this link diabetes and vascular disease?. Hannah L. H. Green, et al. Clin Epigenetics. 2020;12:59. PMC7189706, F5
Candidate Homo sapiens genes, from OCR of the figure and alias matching: OGT, TET2, TET3

Caption: Hyperglycaemia may influence ten-eleven translocation (TET)-dependent O-GlcNAcylation of the histone methyltransferase SET1/COMPASS complex. TET2 and TET3 interact with O-GlcNAc Transferase (OGT), promoting its O-GlcNAcylation of the SET1/COMPASS complex which mediates trimethylation of histone H3 lysine 4 (H3K4me3). Hyperglycaemia increases hexosamine pathway flux so increases production of the substrate UDP-GlcNAc. Abbreviations: glucose-6-phosphate (G6P), fructose-6-phosphate (F6P), fructose-1,6-bisphosphate (F1,6P2), glyceraldehyde-3-phosphate (G3P), 1,3-bisphosphoglycerate (1,3 BPG)
